Drug: Amoxicillin hydrate and potassium clavulanate
KEGG drug D06485
Also called: Augmentin (TN)

[Properties]
* Component: (Amoxicillin hydrate | Amoxicillin sodium), (Clavulanic acid | Potassium clavulanate)

[Efficacy]
* Antibacterial

[Products]
* AMOXICILLIN AND CLAVULANATE POTASSIUM (A-S Medication Solutions), AMOXICILLIN AND CLAVULANATE POTASSIUM (A-S Medication Solutions), AMOXICILLIN AND CLAVULANATE POTASSIUM (A-S Medication Solutions), AMOXICILLIN AND CLAVULANATE POTASSIUM (A-S Medication Solutions), AMOXICILLIN AND CLAVULANATE POTASSIUM (A-S Medication Solutions), AMOXICILLIN AND CLAVULANATE POTASSIUM (A-S Medication Solutions), AMOXICILLIN AND CLAVULANATE POTASSIUM (A-S Medication Solutions), AMOXICILLIN AND CLAVULANATE POTASSIUM (A-S Medication Solutions), AMOXICILLIN AND CLAVULANATE POTASSIUM (A-S Medication Solutions), AMOXICILLIN AND CLAVULANATE POTASSIUM (A-S Medication Solutions), AMOXICILLIN AND CLAVULANATE POTASSIUM (A-S Medication Solutions), AMOXICILLIN AND CLAVULANATE POTASSIUM (A-S Medication Solutions), AMOXICILLIN AND CLAVULANATE POTASSIUM (A-S Medication Solutions), AMOXICILLIN AND CLAVULANATE POTASSIUM (A-S Medication Solutions), AMOXICILLIN AND CLAVULANATE POTASSIUM (A-S Medication Solutions), AMOXICILLIN AND CLAVULANATE POTASSIUM (A-S Medication Solutions), AMOXICILLIN AND CLAVULANATE POTASSIUM (A-S Medication Solutions), AMOXICILLIN AND CLAVULANATE POTASSIUM (ASCLEMED USA), AMOXICILLIN AND CLAVULANATE POTASSIUM (Advanced Rx Pharmacy of Tennessee), AMOXICILLIN AND CLAVULANATE POTASSIUM (Advanced Rx Pharmacy of Tennessee), AMOXICILLIN AND CLAVULANATE POTASSIUM (American Health Packaging), AMOXICILLIN AND CLAVULANATE POTASSIUM (Asclemed USA), AMOXICILLIN AND CLAVULANATE POTASSIUM (Asclemed USA), AMOXICILLIN AND CLAVULANATE POTASSIUM (Asclemed USA), AMOXICILLIN AND CLAVULANATE POTASSIUM (Asclemed USA), AMOXICILLIN AND CLAVULANATE POTASSIUM (Asclemed USA), AMOXICILLIN AND CLAVULANATE POTASSIUM (Asclemed USA), AMOXICILLIN AND CLAVULANATE POTASSIUM (Aurobindo Pharma Limited), AMOXICILLIN AND CLAVULANATE POTASSIUM (Aurobindo Pharma Limited), AMOXICILLIN AND CLAVULANATE POTASSIUM (Aurobindo Pharma Limited), AMOXICILLIN AND CLAVULANATE POTASSIUM (Aurobindo Pharma Limited), AMOXICILLIN AND CLAVULANATE POTASSIUM (Bionpharma), AMOXICILLIN AND CLAVULANATE POTASSIUM (Bryant Ranch Prepack), AMOXICILLIN AND CLAVULANATE POTASSIUM (Bryant Ranch Prepack), AMOXICILLIN AND CLAVULANATE POTASSIUM (Bryant Ranch Prepack), AMOXICILLIN AND CLAVULANATE POTASSIUM (Bryant Ranch Prepack), AMOXICILLIN AND CLAVULANATE POTASSIUM (Bryant Ranch Prepack), AMOXICILLIN AND CLAVULANATE POTASSIUM (Bryant Ranch Prepack), AMOXICILLIN AND CLAVULANATE POTASSIUM (Bryant Ranch Prepack), AMOXICILLIN AND CLAVULANATE POTASSIUM (Bryant Ranch Prepack), AMOXICILLIN AND CLAVULANATE POTASSIUM (Cambridge Therapeutics Technologies), AMOXICILLIN AND CLAVULANATE POTASSIUM (Chartwell RX), AMOXICILLIN AND CLAVULANATE POTASSIUM (Chartwell RX), AMOXICILLIN AND CLAVULANATE POTASSIUM (Cipla USA), AMOXICILLIN AND CLAVULANATE POTASSIUM (Coupler LLC), AMOXICILLIN AND CLAVULANATE POTASSIUM (Coupler LLC), AMOXICILLIN AND CLAVULANATE POTASSIUM (Devatis), AMOXICILLIN AND CLAVULANATE POTASSIUM (Devatis), AMOXICILLIN AND CLAVULANATE POTASSIUM (Devatis), AMOXICILLIN AND CLAVULANATE POTASSIUM (Devatis), AMOXICILLIN AND CLAVULANATE POTASSIUM (DirectRx), AMOXICILLIN AND CLAVULANATE POTASSIUM (Hikma Pharmaceuticals USA), AMOXICILLIN AND CLAVULANATE POTASSIUM (Hikma Pharmaceuticals USA), AMOXICILLIN AND CLAVULANATE POTASSIUM (Hikma Pharmaceuticals USA), AMOXICILLIN AND CLAVULANATE POTASSIUM (Medsource Pharmaceuticals), AMOXICILLIN AND CLAVULANATE POTASSIUM (Medsource Pharmaceuticals), AMOXICILLIN AND CLAVULANATE POTASSIUM (Micro Labs Limited), AMOXICILLIN AND CLAVULANATE POTASSIUM (Micro Labs Limited), AMOXICILLIN AND CLAVULANATE POTASSIUM (Micro Labs Limited), AMOXICILLIN AND CLAVULANATE POTASSIUM (NorthStar Rx LLC), AMOXICILLIN AND CLAVULANATE POTASSIUM (NorthStar Rx LLC), AMOXICILLIN AND CLAVULANATE POTASSIUM (NorthStar Rx LLC), AMOXICILLIN AND CLAVULANATE POTASSIUM (Northstar RxLLC), AMOXICILLIN AND CLAVULANATE POTASSIUM (Northwind Pharmaceuticals), AMOXICILLIN AND CLAVULANATE POTASSIUM (Northwind Pharmaceuticals), AMOXICILLIN AND CLAVULANATE POTASSIUM (NuCare Pharmaceuticals), AMOXICILLIN AND CLAVULANATE POTASSIUM (NuCare Pharmaceuticals), AMOXICILLIN AND CLAVULANATE POTASSIUM (NuCare Pharmaceuticals), AMOXICILLIN AND CLAVULANATE POTASSIUM (NuCare Pharmaceuticals), AMOXICILLIN AND CLAVULANATE POTASSIUM (NuCare Pharmaceuticals), AMOXICILLIN AND CLAVULANATE POTASSIUM (NuCare Pharmaceuticals), AMOXICILLIN AND CLAVULANATE POTASSIUM (NuCare Pharmaceuticals), AMOXICILLIN AND CLAVULANATE POTASSIUM (NuCare Pharmaceuticals), AMOXICILLIN AND CLAVULANATE POTASSIUM (NuCare Pharmaceuticals), AMOXICILLIN AND CLAVULANATE POTASSIUM (NuCare Pharmaceuticals), AMOXICILLIN AND CLAVULANATE POTASSIUM (NuCare Pharmaceuticals), AMOXICILLIN AND CLAVULANATE POTASSIUM (NuCare Pharmaceuticals), AMOXICILLIN AND CLAVULANATE POTASSIUM (NuCare Pharmaceuticals), AMOXICILLIN AND CLAVULANATE POTASSIUM (NuCare Pharmaceuticals), AMOXICILLIN AND CLAVULANATE POTASSIUM (NuCare Pharmaceuticals), AMOXICILLIN AND CLAVULANATE POTASSIUM (NuCare Pharmaceuticals), AMOXICILLIN AND CLAVULANATE POTASSIUM (NuCare Pharmaceuticals), AMOXICILLIN AND CLAVULANATE POTASSIUM (NuCare Pharmaceuticals), AMOXICILLIN AND CLAVULANATE POTASSIUM (NuCare Pharmaceuticals), AMOXICILLIN AND CLAVULANATE POTASSIUM (NuCare Pharmaceuticals), AMOXICILLIN AND CLAVULANATE POTASSIUM (NuCare Pharmaceuticals), AMOXICILLIN AND CLAVULANATE POTASSIUM (NuCare Pharmaceuticals), AMOXICILLIN AND CLAVULANATE POTASSIUM (NuCare Pharmaceuticals), AMOXICILLIN AND CLAVULANATE POTASSIUM (NuCare Pharmaceuticals), AMOXICILLIN AND CLAVULANATE POTASSIUM (NuCare Pharmaceuticals), AMOXICILLIN AND CLAVULANATE POTASSIUM (PD-Rx Pharmaceuticals), AMOXICILLIN AND CLAVULANATE POTASSIUM (PD-Rx Pharmaceuticals), AMOXICILLIN AND CLAVULANATE POTASSIUM (PD-Rx Pharmaceuticals), AMOXICILLIN AND CLAVULANATE POTASSIUM (PD-Rx Pharmaceuticals), AMOXICILLIN AND CLAVULANATE POTASSIUM (PD-Rx Pharmaceuticals), AMOXICILLIN AND CLAVULANATE POTASSIUM (PD-Rx Pharmaceuticals), AMOXICILLIN AND CLAVULANATE POTASSIUM (PD-Rx Pharmaceuticals), AMOXICILLIN AND CLAVULANATE POTASSIUM (PD-Rx Pharmaceuticals), AMOXICILLIN AND CLAVULANATE POTASSIUM (PD-Rx Pharmaceuticals), AMOXICILLIN AND CLAVULANATE POTASSIUM (PD-Rx Pharmaceuticals), AMOXICILLIN AND CLAVULANATE POTASSIUM (PD-Rx Pharmaceuticals), AMOXICILLIN AND CLAVULANATE POTASSIUM (Preferred Pharmaceuticals), AMOXICILLIN AND CLAVULANATE POTASSIUM (Preferred Pharmaceuticals), AMOXICILLIN AND CLAVULANATE POTASSIUM (Preferred Pharmaceuticals), AMOXICILLIN AND CLAVULANATE POTASSIUM (Preferred Pharmaceuticals), AMOXICILLIN AND CLAVULANATE POTASSIUM (Preferred Pharmaceuticals), AMOXICILLIN AND CLAVULANATE POTASSIUM (Preferred Pharmaceuticals), AMOXICILLIN AND CLAVULANATE POTASSIUM (Preferred Pharmaceuticals), AMOXICILLIN AND CLAVULANATE POTASSIUM (Preferred Pharmaceuticals), AMOXICILLIN AND CLAVULANATE POTASSIUM (Preferred Pharmaceuticals), AMOXICILLIN AND CLAVULANATE POTASSIUM (Preferred Pharmaceuticals), AMOXICILLIN AND CLAVULANATE POTASSIUM (Preferred Pharmaceuticals), AMOXICILLIN AND CLAVULANATE POTASSIUM (Preferred Pharmaceuticals), AMOXICILLIN AND CLAVULANATE POTASSIUM (Preferred Pharmaceuticals), AMOXICILLIN AND CLAVULANATE POTASSIUM (Preferred Pharmaceuticals), AMOXICILLIN AND CLAVULANATE POTASSIUM (Proficient Rx LP), AMOXICILLIN AND CLAVULANATE POTASSIUM (Proficient Rx LP), AMOXICILLIN AND CLAVULANATE POTASSIUM (Proficient Rx LP), AMOXICILLIN AND CLAVULANATE POTASSIUM (Proficient Rx LP), AMOXICILLIN AND CLAVULANATE POTASSIUM (Proficient Rx LP), AMOXICILLIN AND CLAVULANATE POTASSIUM (Proficient Rx LP), AMOXICILLIN AND CLAVULANATE POTASSIUM (Proficient Rx LP), AMOXICILLIN AND CLAVULANATE POTASSIUM (Proficient Rx LP), AMOXICILLIN AND CLAVULANATE POTASSIUM (Proficient Rx LP), AMOXICILLIN AND CLAVULANATE POTASSIUM (Proficient Rx LP), AMOXICILLIN AND CLAVULANATE POTASSIUM (Proficient Rx LP), AMOXICILLIN AND CLAVULANATE POTASSIUM (Proficient Rx LP), AMOXICILLIN AND CLAVULANATE POTASSIUM (Proficient Rx LP), AMOXICILLIN AND CLAVULANATE POTASSIUM (Proficient Rx LP), AMOXICILLIN AND CLAVULANATE POTASSIUM (Proficient Rx LP), AMOXICILLIN AND CLAVULANATE POTASSIUM (Proficient Rx LP), AMOXICILLIN AND CLAVULANATE POTASSIUM (Proficient Rx LP), AMOXICILLIN AND CLAVULANATE POTASSIUM (Proficient Rx LP), AMOXICILLIN AND CLAVULANATE POTASSIUM (Proficient Rx LP), AMOXICILLIN AND CLAVULANATE POTASSIUM (Proficient Rx LP), AMOXICILLIN AND CLAVULANATE POTASSIUM (REMEDYREPACK), AMOXICILLIN AND CLAVULANATE POTASSIUM (REMEDYREPACK), AMOXICILLIN AND CLAVULANATE POTASSIUM (REMEDYREPACK), AMOXICILLIN AND CLAVULANATE POTASSIUM (REMEDYREPACK), AMOXICILLIN AND CLAVULANATE POTASSIUM (REMEDYREPACK), AMOXICILLIN AND CLAVULANATE POTASSIUM (REMEDYREPACK), AMOXICILLIN AND CLAVULANATE POTASSIUM (REMEDYREPACK), AMOXICILLIN AND CLAVULANATE POTASSIUM (RedPharm Drug), AMOXICILLIN AND CLAVULANATE POTASSIUM (RedPharm Drug), AMOXICILLIN AND CLAVULANATE POTASSIUM (Redpharm Drug), AMOXICILLIN AND CLAVULANATE POTASSIUM (Sandoz), AMOXICILLIN AND CLAVULANATE POTASSIUM (Sandoz), AMOXICILLIN AND CLAVULANATE POTASSIUM (Sandoz), AMOXICILLIN AND CLAVULANATE POTASSIUM (Sportpharm), AMOXICILLIN AND CLAVULANATE POTASSIUM (Teva Pharmaceuticals USA), AMOXICILLIN AND CLAVULANATE POTASSIUM (Teva Pharmaceuticals USA), AMOXICILLIN AND CLAVULANATE POTASSIUM (USAntibiotics), AMOXICILLIN AND CLAVULANATE POTASSIUM (USAntibiotics), AMOXICILLIN AND CLAVULANATE POTASSIUM (USAntibiotics), AMOXICILLIN/CLAV POT (Direct_Rx), AMOXICILLIN/CLAV POT ORAL SUSP (Direct_Rx)

[Classification]
* Anatomical Therapeutic Chemical (ATC) classification > J ANTIINFECTIVES FOR SYSTEMIC USE > J01 ANTIBACTERIALS FOR SYSTEMIC USE > J01C BETA-LACTAM ANTIBACTERIALS, PENICILLINS > J01CR Combinations of penicillins, incl. beta-lactamase inhibitors > J01CR02 Amoxicillin and beta-lactamase inhibitor
* Anatomical Therapeutic Chemical (ATC) classification > J ANTIINFECTIVES FOR SYSTEMIC USE > J01 ANTIBACTERIALS FOR SYSTEMIC USE > J01R COMBINATIONS OF ANTIBACTERIALS > J01RA Combinations of antibacterials > J01RA01 Penicillins, combinations with other antibacterials
* USP drug classification > Antibacterials > Beta-lactam, Penicillins > Amoxicillin/ Clavulanate Potassium
* Therapeutic category of drugs in Japan > 6  Agents against pathologic organisms and parasites > 61  Antibiotics > 613  Acting mainly on gram-positive and gram-negative bacteria > 6139  Others
* Antimicrobials > Antibacterials > Cell wall biosynthesis inhibitor, beta-lactam > Extended spectrum penicillin
* Antimicrobials abbreviations > Antibacterials > Cell wall biosynthesis inhibitor, beta-lactam > Extended spectrum penicillin

[Comment]
* Therapeutic category: 6139
* ATC code: J01CR02 J01RA01
* Product: D06485<JP/US>

[Cross-references]
* PubChem: 47208141
